NSUN5P2 (Homo sapiens): relations recorded in Comparative Toxicogenomics Database
Pathway Commons computed the links between genes from records about chemicals. Many just mean that two genes share a chemical or a treatment in the cited papers.

NSUN5P2 is affected by 2,2',5,5'-tetrachlorobiphenyl [PMID 36804509]; CGP 52608 [PMID 28238834]; Copper [PMID 24690739]; disulfiram [PMID 24690739]; methyl methanesulfonate [PMID 23649840].
NSUN5P2 is in a complex with RORA.